S-Adenosylhomocysteine
organism not stated, Comparative Toxicogenomics Database, MeSH D012435

S-Adenosylhomocysteine results in decreased activity of protein:
- AHCY (PMID 95822)

Interactions in context:
- AHCY protein results in increased hydrolysis of S-Adenosylhomocysteine (PMID 23665415)
- [AHCY protein results in increased hydrolysis of S-Adenosylhomocysteine] which results in increased chemical synthesis of Homocysteine (PMID 23665415)
- Vitamin U inhibits the reaction [S-Adenosylhomocysteine results in decreased activity of AHCY protein] (PMID 95822)
